A KEGG ortholog group

## Functional classification
- KEGG Orthology (KO) > Not Included in Pathway or Brite > Unclassified: signaling and cellular processes > Signaling proteins

This ortholog is gastrokine-1.
KEGG ortholog K25538
Symbol: GKN1

## Genes in model organisms
- Homo sapiens (human): GKN1
- Mus musculus (house mouse): Gkn1
- Rattus norvegicus (rat): Gkn1

## References
- Martin TE et al. A novel mitogenic protein that is highly expressed in cells of the gastric antrum mucosa. Am J Physiol Gastrointest Liver Physiol 285:G332-43 (2003) PMID:12851218
